Phospholysine phosphohistidine inorganic pyrophosphate phosphatase (gene LHPP, UniProt Q9H008, HMDBP10696, locus 10q26.13); also called hLHPP

Organism: Homo sapiens
Type: enzyme
EC: 3.1.3.-, 3.6.1.1
Location: Cytoplasmic
General function: Involved in catalytic activity
Specific function: Phosphatase that hydrolyzes imidodiphosphate, 3-phosphohistidine and 6-phospholysine. Has broad substrate specificity and can also hydrolyze inorganic diphosphate, but with lower efficiency (By similarity).
Domains: Hydrolase (PF00702), Hydrolase_6 (PF13344)

Reactions
Pyrophosphate + Water = Phosphate (experimental data)

Associated metabolites
Pyrophosphate; Water; Phosphate

Pathways
Oxidative phosphorylation (map00190)

Gene Ontology
Biological process: protein dephosphorylation
Cellular component: nucleus; cytosol
Function: catalytic activity; hydrolase activity
Molecular function: phosphohistidine phosphatase activity; inorganic diphosphatase activity; magnesium ion binding
Process: metabolic process

References
PMID 15489334, PMID 15164054, PMID 12801912